MNXR182980: acyl-CoA:malonyl-CoA C-acyltransferase(decarboxylating, oxoacyl- and enoyl-reducing)

Reaction: acetyl-CoA (MNXM1104266) + malonyl-CoA (MNXM1106093) + 2 NADPH (MNXM738702) = Long-chain acyl-CoA (MNXM1106157) + CO2 (MNXM13) + 2 NADP(+) (MNXM5) + CoA (MNXM727276) + H2O (WATER)
Not balanced or not checked.
Compounds:
- acetyl-CoA (MNXM1104266; chebi:57288), C23H34N7O17P3S, charge -4, SMILES CC(=O)SCCNC(=O)CCNC(=O)[C@H](O)C(C)(C)COP(=O)([O-])OP(=O)([O-])OC[C@H]1O[C@@H](N2C=NC3=C2N=CN=C3N)[C@H](O)[C@@H]1OP(=O)([O-])[O-]
- malonyl-CoA (MNXM1106093; chebi:57384), C24H33N7O19P3S, charge -5, SMILES CC(C)(COP(=O)([O-])OP(=O)([O-])OC[C@H]1O[C@@H](N2C=NC3=C2N=CN=C3N)[C@H](O)[C@@H]1OP(=O)([O-])[O-])[C@@H](O)C(=O)NCCC(=O)NCCSC(=O)CC(=O)[O-]
- NADPH (MNXM738702; chebi:57783), C21H26N7O17P3, charge -4, SMILES NC(=O)C1=CN([C@@H]2O[C@H](COP(=O)([O-])OP(=O)([O-])OC[C@H]3O[C@@H](N4C=NC5=C4N=CN=C5N)[C@H](OP(=O)([O-])[O-])[C@@H]3O)[C@@H](O)[C@H]2O)C=CC1
- Long-chain acyl-CoA (MNXM1106157; seedM:cpd12196)
- CO2 (MNXM13; chebi:16526), CO2, charge 0, SMILES O=C=O
- NADP(+) (MNXM5; chebi:58349), C21H25N7O17P3, charge -3, SMILES NC(=O)C1=CC=C[N+]([C@@H]2O[C@H](COP(=O)([O-])OP(=O)([O-])OC[C@H]3O[C@@H](N4C=NC5=C4N=CN=C5N)[C@H](OP(=O)([O-])[O-])[C@@H]3O)[C@@H](O)[C@H]2O)=C1
- CoA (MNXM727276; chebi:57287), C21H32N7O16P3S, charge -4, SMILES CC(C)(COP(=O)([O-])OP(=O)([O-])OC[C@H]1O[C@@H](N2C=NC3=C2N=CN=C3N)[C@H](O)[C@@H]1OP(=O)([O-])[O-])[C@@H](O)C(=O)NCCC(=O)NCCS
- H2O (WATER; mnx:WATER), H2O, charge 0, SMILES [H]O[H]

The same reaction in each source database:
- ModelSEED rxn39491 (acyl-CoA:malonyl-CoA C-acyltransferase(decarboxylating, oxoacyl- and enoyl-reducing)): 2 NADPH + Acetyl-CoA + 4 H+ + Malonyl-CoA = H2O + 2 NADP + CoA + CO2 + Long-chain acyl-CoA
